Vinylbital (INN)
KEGG drug D07321
Also called: Vinylbitone

Properties
  Formula: C11H16N2O3
  Exact mass: 224.1161
  Mol weight: 224.26

Efficacy
  Sedative-hypnotic

Interactions
  Drug interaction

Class
  Neuropsychiatric agent
  DG01837  Barbiturate sedative-hypnotics

Classification
  Anatomical Therapeutic Chemical (ATC) classification > N NERVOUS SYSTEM > N05 PSYCHOLEPTICS > N05C HYPNOTICS AND SEDATIVES > N05CA Barbiturates, plain > N05CA08 Vinylbital
  Drug groups > Neuropsychiatric agent > DG01837  Barbiturate sedative-hypnotics
  Narcotics and psychotropics in Japan [br08308.html] > Psychotropics by Cabinet order Article 3 (78 substances)

Comment
  Barubiturates
  ATC code: N05CA08

Cross-references
  CAS: 2430-49-1
  PubChem: 51091658
  LigandBox: D07321
  NIKKAJI: J7.893J
